# Begacestat (USAN/INN)
KEGG drug D08869

[Properties]
* Formula: C9H8ClF6NO3S2
* Exact mass: 390.9538
* Mol weight: 391.74

[Efficacy]
* Dementia therapeutic agent, gamma-Secretase inhibitor

[Targets]
* PSEN1/PSENEN/NCSTN/APH1A

[Pathways of the targets]
* Notch signaling pathway (hsa04330)
* Neurotrophin signaling pathway (hsa04722)
* Alzheimer disease (hsa05010)

[Classification]
* Target-based classification of drugs > Peptidases and inhibitors > Aspartic peptidases > Presenilin family > PSEN1/PSENEN/NCSTN/APH1A

[Comment]
* Treatment of Alzheimer's disease

[Cross-references]
* CAS: 769169-27-9
* PubChem: 96025552
* LigandBox: D08869
